A drug

Properties
- Formula: C15H22FN3O4. H2SO4
- Exact mass: 425.1268
- Mol weight: 425.4298

Efficacy
- Antiarrhythmic, beta-Adrenergic receptor antagonist

Targets
- ADRB

Pathways of the targets
- Neuroactive ligand-receptor interaction (hsa04080)
- Adrenergic signaling in cardiomyocytes (hsa04261)

Interactions
- Drug interaction

Class
- Cardiovascular agent
- DG01653  Antiarrhythmics
- DG01806  Class II antiarrhythmic agent
- DG01466  Adrenergic receptor antagonist
- DG01464  beta-Adrenergic receptor antagonist
- DG01461  beta1-Adrenergic receptor antagonist
- DG01462  beta2-Adrenergic receptor antagonist
- DG01463  beta3-Adrenergic receptor antagonist

This drug is Flestolol sulfate (USAN).
KEGG drug D04190

Classification
- Target-based classification of drugs > G Protein-coupled receptors > Rhodopsin family > Adrenaline > ADRB

Cross-references
- CAS: 88844-73-9
- PubChem: 47206136
- ChEMBL: CHEMBL1742474
- LigandBox: D04190
